Staurosporine
organism not stated, Comparative Toxicogenomics Database, MeSH D019311

Staurosporine binds to protein:
- MAPK8 (PMID 21815634)

Staurosporine affects the localization of protein:
- NFE2L2 (PMID 22530035)

Interactions in context:
- Staurosporine inhibits the reaction [INS protein results in increased transport of Deoxyglucose] (PMID 2673889)
- ITPR1 results in increased susceptibility to Staurosporine (PMID 15284241)
- Staurosporine affects the reaction [oxophenylarsine affects the phosphorylation of MAPT protein] (PMID 10537042)

Effects on cell and tissue processes:
- GPX4 protein inhibits the reaction [Staurosporine results in increased apoptotic process], in Fibroblasts, Cell Line (PMID 10506188)
- ITPR1 mutant form inhibits the reaction [Staurosporine results in increased apoptotic process], in B-Lymphocytes (PMID 15284241)
- Staurosporine inhibits the reaction [Clodronic Acid results in increased apoptotic process], in Osteoclasts (PMID 8913344)
- Staurosporine results in increased apoptotic process, in Cerebral Cortex, Neurons (PMID 14980204)
- Staurosporine results in increased apoptotic process, in B-Lymphocytes (PMID 15284241)
- [CASP3 protein results in increased cleavage of ITPR1 protein] promotes the reaction [Staurosporine results in increased calcium-mediated signaling], in B-Lymphocytes (PMID 15284241)
- Staurosporine results in increased calcium-mediated signaling, in B-Lymphocytes (PMID 15284241)
- Staurosporine affects protein kinase C deactivation (PMID 22530035)
- Staurosporine inhibits the reaction [AGT protein results in increased vasoconstriction], in Kidney (PMID 8764313)
